Caption: Acetylation of metabolic enzymes in M. tuberculosis H37Ra. A, Central carbon metabolism network in mycobacteria. B, FAS-II fatty acid elongation pathway in mycobacteria. The acetylated metabolic enzymes identified in this proteomic survey are marked in red.
Paper: Acetylome Analysis Reveals Diverse Functions of Lysine Acetylation in Mycobacterium tuberculosis. Fengying Liu, et al. Mol Cell Proteomics. 2014 Dec;13(12):3352-3366. PMC4256489, F5
Pathway figure: Acetylation of metabolic enzymes in M
